Organism: Staphylococcus saprophyticus subsp. saprophyticus (strain ATCC 15305 / DSM 20229 / NCIMB 8711 / NCTC 7292 / S-41)

Member: Fructose-1,6-bisphosphatase class 3, gene fbp (SSP0398), UniProt Q4A071, EC 3.1.3.11
  beta-D-fructose 1,6-bisphosphate + H2O = beta-D-fructose 6-phosphate + phosphate [RHEA:11064]
  Cofactors: Mn(2+)
  Evidence for the pathway: by sequence model
Member: Phosphoenolpyruvate carboxykinase (ATP), gene pckA (SSP0975), UniProt Q49YL7, EC 4.1.1.49
  oxaloacetate + ATP = phosphoenolpyruvate + ADP + CO2 [RHEA:18617]
  Cofactors: Mn(2+)
  Location: Cytoplasm
  Function: Involved in the gluconeogenesis. Catalyzes the conversion of oxaloacetate (OAA) to phosphoenolpyruvate (PEP) through direct phosphoryl transfer between the nucleoside triphosphate and OAA.
  Evidence for the pathway: by sequence model
Member: Glucose-6-phosphate isomerase, gene pgi (SSP1813), UniProt Q49WA1, EC 5.3.1.9
  alpha-D-glucose 6-phosphate = beta-D-fructose 6-phosphate [RHEA:11816]
  Location: Cytoplasm
  Evidence for the pathway: by sequence model
Member: Triosephosphate isomerase, gene tpiA (SSP1914), UniProt Q49W01, EC 5.3.1.1
  D-glyceraldehyde 3-phosphate = dihydroxyacetone phosphate [RHEA:18585]
  Location: Cytoplasm
  Evidence for the pathway: by sequence model

Pathway: gluconeogenesis (carbohydrate biosynthesis) in Staphylococcus saprophyticus subsp. saprophyticus (strain ATCC 15305 / DSM 20229 / NCIMB 8711 / NCTC 7292 / S-41).
